Compound: Clavulone III
KEGG compound C13813

Properties
  Formula: C25H34O7
  Exact mass: 446.2305
  Mol weight: 446.53

Classification
  Lipids > FA  Fatty acyls > FA03 Eicosanoids > FA0312 Clavulones

Cross-references
  PubChem: 854058
  LIPIDMAPS: LMFA03120003
  KNApSAcK: C00043398
  NIKKAJI: J147.200C
